Inositol triphosphate receptor activation leads to Increased, Intracellular Calcium overload
Key event relationship 2702, AOP-Wiki
Upstream event: Inositol triphosphate receptor activation
Downstream event: Increased, Intracellular Calcium overload

Part of:
- Calcium overload in dopaminergic neurons of the substantia nigra leading to parkinsonian motor deficits (AOP 464)